vdac2 (ZFIN:ZDB-GENE-030131-845)
GO-CAM causal activity model. Organism: Danio rerio.

Annotated activities:
- vdac2 has channel activity [direct assay: PMID 24627492]
- vdac2 has identical protein binding; input vdac2 [physical interaction: PMID 24627492]
- vdac2 acts causally upstream of or within regulation of heart contraction [genetic interaction: PMID 25588501]
- vdac2 acts causally upstream of or within calcium import into the mitochondrion [direct assay: PMID 25588501]
- vdac2 acts causally upstream of or within fin regeneration [expression pattern: PMID 22278371]
Other statements:
- vdac2 (located in plasma membrane) [direct assay: PMID 24627492]